Mir409 (MGI:MGI:3619396)
GO-CAM causal activity model. Organism: Mus musculus.

Annotated activities:
- Mir409 acts causally upstream of or within cellular response to leukemia inhibitory factor [PMID 20439489]
- Mir409 acts causally upstream of or within cellular response to phenylalanine [PMID 26822703]
- Mir409 acts causally upstream of or within sensory perception of sound [PMID 23646144]
- Mir409 acts causally upstream of or within cellular response to lipopolysaccharide [PMID 21247879]